O1a-O7a:*-C7a:C1y-C1y
KEGG reaction class RC00055 (atom-type changes at the reaction centre, the different atoms and the matched atoms)

Substrate-product pairs
D-Glucose / 1-O-Galloyl-beta-D-glucose
D-Glucose / 1-O-Sinapoyl-beta-D-glucose
D-Glucose / trans-Cinnamoyl beta-D-glucoside
D-Glucose / Indole-3-acetyl-beta-1-D-glucoside
D-Glucose / Abscisic acid glucose ester
D-Glucose / 1-O-Feruloyl-beta-D-glucose
UDP-N-acetyl-alpha-D-glucosamine / UDP-3-O-(3-hydroxytetradecanoyl)-N-acetylglucosamine
UDP-N-acetyl-alpha-D-glucosamine / UDP-3-O-[(3R)-3-hydroxyacyl]-N-acetyl-alpha-D-glucosamine
tRNA / Peptidyl-tRNA
tRNA / N-Substituted aminoacyl-tRNA
tRNA / Aminoacyl-tRNA
myo-Inositol / Indole-3-acetyl-myo-inositol
Cholesterol / Cholesterol ester
D-Glucuronate / Bilirubin beta-diglucuronide
D-Glucuronate / Mycophenolic acid O-acyl-glucuronide
beta-D-Glucose / p-Coumaroyl-D-glucose
N-Acetylneuraminate / N-Acetyl-4-O-acetylneuraminate
Quinate / Chlorogenate
Quinate / 5-O-Feruloylquinic acid
Quinate / p-Coumaroyl quinic acid
ADP-ribose / O-Acetyl-ADP-ribose
ADP-ribose / 3''-O-Acetyl-ADP-D-ribose
Sterol / Steryl ester
Sterol / Long-chain 3-hydroxysterol ester
(-)-Menthol / (-)-Menthyl acetate
Ecdysone / Ecdysone palmitate
Shikimate / 4-Coumaroylshikimate
Shikimate / 5-O-Caffeoylshikimic acid
(+)-Neomenthol / Neomenthyl acetate
Tropine / Atropine

Reactions
4alpha,7beta,10beta-Triacetoxy-2alpha-benzoyloxy-5beta,20-epoxytax-11-en-1beta,9alpha,13alpha-triol <=> 4alpha,10beta-Diacetoxy-2alpha-benzoyloxy-5beta,20-epoxytax-11-en-1beta,7beta,9alpha,13alpha-tetraol (R13842)
trans-Cinnamoyl beta-D-glucoside + Alcohol <=> Alkyl cinnamate + D-Glucose (R04411)
Ecgonine methyl ester + Benzoyl-CoA <=> Cocaine + CoA (R08430)
Pyrethrolone + Chrysanthemoyl-CoA <=> Pyrethrin I (R13663)
(Z,S)-Cinerolone + Pyrethroyl-CoA <=> Cinerin II (R13668)
Pyrethrolone + Pyrethroyl-CoA <=> Pyrethrin II (R13666)
Tropate + Tropine <=> L-Hyoscyamine + H2O (R03564)
Long-chain acyl-CoA + alpha,alpha-Trehalose <=> 2-(Long-chain-fatty acyl)-trehalose + CoA (R12287)
Betanin + 1-O-Feruloyl-beta-D-glucose <=> Lampranthin II + D-Glucose (R08823)
Amaranthin + 1-O-Feruloyl-beta-D-glucose <=> Celosianin II + D-Glucose (R08819)
Chlorogenate + H2O <=> Caffeate + Quinate (R02997)
5-O-Caffeoylshikimic acid + H2O <=> Caffeate + Shikimate (R10701)
Chlorogenate + D-Glucarate <=> Quinate + 2-O-Caffeoylglucarate (R02998)
2 L-Tyrosyl-tRNA(Tyr) <=> 2 tRNA(Tyr) + Cyclo(L-tyrosyl-L-tyrosyl) (R10335)
Tropine + Phenyllactylglucose <=> Littorine + D-Glucose (R08432)
L-Alanyl-tRNA + Phosphatidylglycerol <=> tRNA(Ala) + 3-O-L-Alanyl-1-O-phosphatidylglycerol (R03039)
Monacolin J acid + (S)-2-Methylbutanoyl-[acp] <=> Lovastatin acid + Acyl-carrier protein (R11126)
Glycyl-tRNA(Gly) + Undecaprenyl-diphospho-N-acetylmuramoyl-(N-acetylglucosamine)-L-alanyl-D-isoglutaminyl-L-lysyl-D-alanyl-D-alanine <=> tRNA(Gly) + Undecaprenyl-diphospho-N-acetylmuramoyl-(N-acetylglucosamine)-L-alanyl-D-isoglutaminyl-L-lysyl-(glycyl)-D-alanyl-D-alanine (R08776)
Lipid IVB + H2O <=> Deacyl-lipid IVB + (R)-3-Hydroxymyristic acid (R12198)
Aminoacyl-tRNA + Peptidyl-tRNA <=> tRNA + Peptidyl-aminoacyl-tRNA (R04685)
Aminoacyl-tRNA + Phosphatidylglycerol <=> Aminoacyl-phosphatidylglycerol + tRNA (R04684)
Triacylglycerol + 3beta-Hydroxysteroid <=> Diacylglycerol + 3beta-Hydroxysteroid ester (R04055)
Acetyl-CoA + Fumigaclavine B <=> CoA + Fumigaclavine A (R10200)
L-Leucyl-tRNA + Protein <=> tRNA(Leu) + L-Leucyl-protein (R03813)
17-O-Acetylajmaline + H2O <=> Ajmaline + Acetate (R07513)
Caffeoyl-CoA + Quinate <=> CoA + Chlorogenate (R01945)
4'-Dephosphorylated 1-PEtN-KDO-lipid A + H2O <=> H. pylori KDO-lipid A + (R)-3-(Tetradecanoyloxy)hexadecanoic acid (R12204)
ATP + L-Phenylalanine + tRNA(Phe) <=> AMP + Diphosphate + L-Phenylalanyl-tRNA(Phe) (R03660)
trans-Cinnamoyl beta-D-glucoside + Propane-1-ol <=> Propyl cinnamate + D-Glucose (R05061)
10-Deacetylbaccatin III + Acetyl-CoA <=> Baccatin III + CoA (R06311)
ATP + L-Glutamate + tRNA(Gln) <=> AMP + Diphosphate + L-Glutamyl-tRNA(Gln) (R03651)
ATP + L-Tryptophan + tRNA(Trp) <=> AMP + Diphosphate + L-Tryptophanyl-tRNA(Trp) (R03664)
ATP + L-Asparagine + tRNA(Asn) <=> AMP + Diphosphate + L-Asparaginyl-tRNA(Asn) (R03648)
ATP + L-Valine + tRNA(Val) <=> AMP + Diphosphate + L-Valyl-tRNA(Val) (R03665)
Phorbol 12,13-dibutanoate + H2O <=> Phorbol 13-butanoate + Butanoic acid (R04119)
Feruloyl-CoA + Quinate <=> CoA + 5-O-Feruloylquinic acid (R02195)
Taxa-4(20),11(12)-dien-5alpha-ol + Acetyl-CoA <=> Taxa-4(20),11(12)-dien-5alpha-yl acetate + CoA (R06307)
ATP + L-Lysine + tRNA(Lys) <=> AMP + Diphosphate + L-Lysyl-tRNA (R03658)
Atropine + H2O <=> Tropine + Tropate (R03563)
(3R)-3-Hydroxytetradecanoyl-[acyl-carrier protein] + UDP-N-acetyl-alpha-D-glucosamine <=> Acyl-carrier protein + UDP-3-O-(3-hydroxytetradecanoyl)-N-acetylglucosamine (R04567)
1-O-Sinapoyl-beta-D-glucose + (S)-Malate <=> D-Glucose + Sinapoyl malate (R03323)
4'''-Demalonylsalvianin + Malonyl-CoA <=> Salvianin + CoA (R06800)
2 Glycyl-tRNA(Gly) + Undecaprenyl-diphospho-N-acetylmuramoyl-(N-acetylglucosamine)-L-alanyl-D-isoglutaminyl-L-lysyl-(glycyl)3-D-alanyl-D-alanine <=> 2 tRNA(Gly) + Undecaprenyl-diphospho-N-acetylmuramoyl-(N-acetylglucosamine)-L-alanyl-D-isoglutaminyl-L-lysyl-(glycyl)5-D-alanyl-D-alanine (R08778)
L-Alanyl-tRNA + Undecaprenyl-diphospho-N-acetylmuramoyl-(N-acetylglucosamine)-L-alanyl-gamma-D-glutamyl-L-lysyl-D-alanyl-D-alanine <=> tRNA(Ala) + Undecaprenyl-diphospho-N-acetylmuramoyl-(N-acetylglucosamine)-L-alanyl-gamma-D-glutamyl-L-lysyl-(L-alanyl)-D-alanyl-D-alanine (R08779)
Acyl-CoA + Cholesterol <=> CoA + Cholesterol ester (R01461)
Acetyl-CoA + Pseudotropine <=> CoA + Acetylpseudotropine (R06736)
O-Phospho-L-serine + tRNA(Cys) + ATP <=> O-Phosphoseryl-tRNA(Cys) + Diphosphate + AMP (R08576)
Acetyl-CoA + (-)-Menthol <=> CoA + (-)-Menthyl acetate (R08530)
L-Lysyl-tRNA + Phosphatidylglycerol <=> tRNA(Lys) + 3-O-L-Lysyl-1-O-phosphatidylglycerol (R03771)
N-Demethyl-desepoxymaytansinol + 2-Methylpropanoyl-CoA <=> N-Demethyl-desepoxyansamitocin P-3 + CoA (R09854)
Acyl-CoA + Tropine <=> CoA + O-Acyltropine (R08712)
(3R)-3-Hydroxyacyl-[acyl-carrier protein] + UDP-N-acetyl-alpha-D-glucosamine <=> Acyl-carrier protein + UDP-3-O-[(3R)-3-hydroxyacyl]-N-acetyl-alpha-D-glucosamine (R12920)
10-Deacetyl-2-debenzoylbaccatin III + Benzoyl-CoA <=> 10-Deacetylbaccatin III + CoA (R06310)
(13S,14R)-1,13-Dihydroxy-cis-N-methylcanadine + Acetyl-CoA <=> (13S,14R)-13-O-Acetyl-1-hydroxy-cis-N-methylcanadine + CoA (R11689)
ATP + Glycine + tRNA(Gly) <=> AMP + Diphosphate + Glycyl-tRNA(Gly) (R03654)
Acetyl-CoA + Salutaridinol <=> CoA + 7-O-Acetylsalutaridinol (R04723)
Acetyl-CoA + (+)-Borneol <=> CoA + Bornyl acetate (R08532)
ATP + L-Serine + tRNA(Ser) <=> AMP + Diphosphate + L-Seryl-tRNA(Ser) (R03662)
ATP + L-Alanine + tRNA(Ala) <=> AMP + Diphosphate + L-Alanyl-tRNA (R03038)
Mycophenolic acid O-acyl-glucuronide + H2O <=> Mycophenolate + D-Glucuronate (R10134)
Bilirubin beta-diglucuronide + 2 H2O + 3 Reduced acceptor <=> D-Urobilinogen + 2 D-Glucuronate + 3 Acceptor (R04979)
D-Glucose + Sinapine <=> 1-O-Sinapoyl-beta-D-glucose + Choline (R03075)
ATP + L-Serine + tRNA(Sec) <=> AMP + Diphosphate + L-Seryl-tRNA(Sec) (R08218)
L-Leucyl-tRNA + L-Phenylalanyl-tRNA(Phe) <=> tRNA(Leu) + tRNA(Phe) + Cyclo(L-leucyl-L-phenylalanyl) (R10334)
Decarbamoylnovobiocin + Carbamoyl phosphate <=> Novobiocin + Orthophosphate (R06772)
Ansamitocinoside P-3 + Carbamoyl phosphate <=> 4''-O-Carbamoyl ansamitocinoside P-3 + Orthophosphate (R09858)
Acetyl-CoA + (+)-Neomenthol <=> CoA + Neomenthyl acetate (R08531)
L-Alanyl-tRNA + Undecaprenyl-diphospho-N-acetylmuramoyl-(N-acetylglucosamine)-L-alanyl-gamma-D-glutamyl-L-lysyl-(L-alanyl)-D-alanyl-D-alanine <=> tRNA(Ala) + Undecaprenyl-diphospho-N-acetylmuramoyl-(N-acetylglucosamine)-L-alanyl-gamma-D-glutamyl-L-lysyl-(L-alanyl-L-alanyl)-D-alanyl-D-alanine (R08780)
p-Coumaroyl-CoA + Shikimate <=> CoA + 4-Coumaroylshikimate (R02416)
Cholesterol ester + H2O <=> Cholesterol + Fatty acid (R01462)
Baccatin III + beta-Phenylalanoyl-CoA <=> 3'-N-Debenzoyl-2'-deoxytaxol + CoA (R08172)
17-O-Acetylnorajmaline + H2O <=> Norajmaline + Acetate (R05880)
N-Acetyl-4-O-acetylneuraminate + H2O <=> N-Acetylneuraminate + Acetate (R08600)
Phosphatidylcholine + Sterol <=> 1-Acyl-sn-glycero-3-phosphocholine + Steryl ester (R02114)
C22972 + H2O <=> C22966 + Hexadecanoic acid (R12687)
2 Glycyl-tRNA(Gly) + Undecaprenyl-diphospho-N-acetylmuramoyl-(N-acetylglucosamine)-L-alanyl-D-isoglutaminyl-L-lysyl-(glycyl)-D-alanyl-D-alanine <=> 2 tRNA(Gly) + Undecaprenyl-diphospho-N-acetylmuramoyl-(N-acetylglucosamine)-L-alanyl-D-isoglutaminyl-L-lysyl-(glycyl)3-D-alanyl-D-alanine (R08777)
Megalomicin A <=> Megalomicin B (R06503)
ATP + L-Selenomethionine + tRNA(Met) <=> AMP + Diphosphate + Selenomethionyl-tRNA(Met) (R04773)
ATP + L-Isoleucine + tRNA(Ile) <=> AMP + Diphosphate + L-Isoleucyl-tRNA(Ile) (R03656)
ATP + L-Threonine + tRNA(Thr) <=> AMP + Diphosphate + L-Threonyl-tRNA(Thr) (R03663)
1,2-Diacyl-sn-glycerol + Sterol <=> 1-Acylglycerol + Steryl ester (R02693)
Acetyl-CoA + Deacetylvindoline <=> CoA + Vindoline (R03230)
ATP + L-Aspartate + tRNA(Asn) <=> AMP + Diphosphate + L-Aspartyl-tRNA(Asn) (R03647)
ATP + L-Glutamine + tRNA(Gln) <=> AMP + Diphosphate + Glutaminyl-tRNA (R03652)
ATP + L-Leucine + tRNA(Leu) <=> AMP + Diphosphate + L-Leucyl-tRNA (R03657)
Novclobiocin 104 + Pyrrole-2-carbonyl-[pcp] <=> Clorobiocin (R06775)
UDPMurNAc(oyl-L-Ala-D-gamma-Glu-L-Lys-D-Ala-D-Ala) + L-Alanyl-tRNA <=> UDP-N-acetylmuramoyl-L-alanyl-gamma-D-glutamyl-N6-(L-alanyl)-L-lysyl-D-alanyl-D-alanine + tRNA(Ala) (R04613)
ATP + L-Pyrrolysine + tRNA(Pyl) <=> AMP + Diphosphate + L-Pyrrolysyl-tRNA(Pyl) (R08578)
L-Arginyl-tRNA(Arg) + Protein <=> tRNA(Arg) + L-Arginyl-protein (R03862)
1,2-Diacyl-sn-glycerol + Cholesterol <=> 1-Acylglycerol + Cholesterol ester (R02692)
N-Substituted aminoacyl-tRNA + H2O <=> N-Substituted amino acid + tRNA (R04238)
2,3,2'3'-Tetrakis(3-hydroxytetradecanoyl)-D-glucosaminyl-1,6-beta-D-glucosamine 1,4'-bisphosphate + H2O <=> Deacyl-lipid IVA + (R)-3-Hydroxymyristic acid (R12199)
3''-O-Acetyl-ADP-D-ribose + H2O <=> ADP-ribose + Acetate (R12390)
O-Acetyl-ADP-ribose + H2O <=> ADP-ribose + Acetate (R12391)
Baccatin III <=> Paclitaxel (R06320)
p-Coumaroyl-D-glucose + Cyanidin 3-O-(6''-glucosyl-2''-xylosylgalactoside) <=> beta-D-Glucose + Cyanidin 3-O-[6-O-(6-O-4-hydroxycinnamoyl-beta-D-glucosyl)-2-O-beta-D-xylosyl-beta-D-galactoside] (R10236)
Mycolipenoyl-CoA + 2-(Long-chain-fatty acyl)-trehalose <=> 2-(Long-chain-fatty acyl)-3-mycolipenoyl-trehalose + CoA (R12288)
Delphinidin 3-O-(6''-O-malonyl)-beta-D-glucoside + Malonyl-CoA <=> Delphinidin 3-O-3'',6''-O-dimalonylglucoside + CoA (R07886)
Cyanidin 3-O-(6-O-malonyl-beta-D-glucoside) + Malonyl-CoA <=> Cyanidin 3-O-3'',6''-O-dimalonylglucoside + CoA (R07885)
Long-chain acyl-CoA + Sterol <=> CoA + Long-chain 3-hydroxysterol ester (R12496)
Pelargonidin 3-O-(6-O-malonyl-beta-D-glucoside) + Malonyl-CoA <=> Pelargonidin 3-O-3'',6''-O-dimalonylglucoside + CoA (R07884)
Stearoyl-CoA + 2-Sulfotrehalose <=> 2-O-Sulfo-2'-stearoyl-alpha,alpha-trehalose + CoA (R12465)
Cocaine + H2O <=> Ecgonine methyl ester + Benzoate (R06728)
5-O-Caffeoylshikimic acid + CoA <=> Caffeoyl-CoA + Shikimate (R07433)
2 1-O-Galloyl-beta-D-glucose <=> D-Glucose + 1-O,6-O-Digalloyl-beta-D-glucose (R00049)
Acetyl-CoA + N-Acetylneuraminate <=> CoA + N-Acetyl-4-O-acetylneuraminate (R01806)
Acetyl-CoA + 10-Desacetyltaxuyunnanin C <=> CoA + Taxuyunnanin C (R07252)
Pinobanksin <=> Pinobanksin 3-O-acetate (R08028)
trans-Cinnamoyl beta-D-glucoside + Methanol <=> Methyl cinnamate + D-Glucose (R04409)
p-Coumaroyl-CoA + Quinate <=> CoA + p-Coumaroyl quinic acid (R07432)
2-Methylbut-2-enoyl-CoA + 13-Hydroxylupanine <=> CoA + 13-(2-Methylcrotonoyl)oxylupanine (R04205)
Abscisic acid glucose ester + H2O <=> D-Glucose + Abscisate (R09723)
tRNA(Glu) + L-Glutamate + ATP <=> L-Glutamyl-tRNA(Glu) + Diphosphate + AMP (R05578)
tRNA(Asp) + L-Aspartate + ATP <=> L-Aspartyl-tRNA(Asp) + Diphosphate + AMP (R05577)
1-O-Galloyl-beta-D-glucose + 1,2,3,6-Tetrakis-O-galloyl-beta-D-glucose <=> D-Glucose + Pentagalloylglucose (R04498)
trans-Cinnamoyl beta-D-glucoside + Ethanol <=> Ethyl cinnamate + D-Glucose (R04410)
ATP + L-Methionine + tRNA(Met) <=> AMP + Diphosphate + L-Methionyl-tRNA (R03659)
ATP + L-Histidine + tRNA(His) <=> AMP + Diphosphate + L-Histidyl-tRNA(His) (R03655)
ATP + L-Arginine + tRNA(Arg) <=> AMP + Diphosphate + L-Arginyl-tRNA(Arg) (R03646)
ATP + L-Tyrosine + tRNA(Tyr) <=> AMP + Diphosphate + L-Tyrosyl-tRNA(Tyr) (R02918)
Palmitoyl-CoA + Ecdysone <=> CoA + Ecdysone palmitate (R02375)
ATP + L-Proline + tRNA(Pro) <=> AMP + Diphosphate + L-Prolyl-tRNA(Pro) (R03661)
ATP + L-Cysteine + tRNA(Cys) <=> AMP + Diphosphate + L-Cysteinyl-tRNA(Cys) (R03650)
Palmitoyl-CoA + 2-Sulfotrehalose <=> 2-O-Sulfo-2'-palmitoyl-alpha,alpha-trehalose + CoA (R12466)
Indole-3-acetyl-beta-1-D-glucoside + myo-Inositol <=> D-Glucose + Indole-3-acetyl-myo-inositol (R04333)
ATP + L-Lysine + tRNA(Pyl) <=> AMP + Diphosphate + L-Lysyl-tRNA(Pyl) (R07646)
Steryl ester + H2O <=> Sterol + Fatty acid (R02115)
2 1-O-Sinapoyl-beta-D-glucose <=> 1,2-Bis-O-sinapoyl-beta-D-glucose + D-Glucose (R00063)
Acyl-CoA + Pseudotropine <=> CoA + O-Acylpseudotropine (R08713)
KDO2-lipid A + H2O <=> 3'-O-Deacylated KDO2-lipid A + (R)-3-(Tetradecanoyloxy)tetradecanoic acid (R12196)
Acetyl-CoA + Tropine <=> CoA + Acetyltropine (R06735)
L-Glutamyl-tRNA(Glu) + NADPH + H+ <=> (S)-4-Amino-5-oxopentanoate + tRNA(Glu) + NADP+ (R04109)
C22970 + H2O <=> C22971 + Hexadecanoic acid (R13398)
2 L-Leucyl-tRNA <=> 2 tRNA(Leu) + Cyclo(L-leucyl-L-leucyl) (R10336)

Pathways
Steroid biosynthesis (rn00100)
Novobiocin biosynthesis (rn00401)
Lipopolysaccharide biosynthesis (rn00540)
Glycosylphosphatidylinositol (GPI)-anchor biosynthesis (rn00563)
alpha-Linolenic acid metabolism (rn00592)
Indole alkaloid biosynthesis (rn00901)
Diterpenoid biosynthesis (rn00904)
Flavonoid biosynthesis (rn00941)
Anthocyanin biosynthesis (rn00942)
Isoquinoline alkaloid biosynthesis (rn00950)
Tropane, piperidine and pyridine alkaloid biosynthesis (rn00960)
Betalain biosynthesis (rn00965)
Biosynthesis of various other secondary metabolites (rn00997)
Biosynthesis of ansamycins (rn01051)
Metabolic pathways (rn01100)
Biosynthesis of secondary metabolites (rn01110)

Orthologs
sterol O-acyltransferase [EC:2.3.1.26] (K00637)
lecithin-cholesterol acyltransferase [EC:2.3.1.43] (K00650)
UDP-N-acetylglucosamine acyltransferase [EC:2.3.1.129] (K00677)
leucyl/phenylalanyl-tRNA---protein transferase [EC:2.3.2.6] (K00684)
arginyl-tRNA---protein transferase [EC:2.3.2.8] (K00685)
carboxylesterase 1 [EC:3.1.1.1] (K01044)
lysosomal acid lipase/cholesteryl ester hydrolase [EC:3.1.1.13] (K01052)
beta-glucuronidase [EC:3.2.1.31] (K01195)
tyrosyl-tRNA synthetase [EC:6.1.1.1] (K01866)
tryptophanyl-tRNA synthetase [EC:6.1.1.2] (K01867)
threonyl-tRNA synthetase [EC:6.1.1.3] (K01868)
leucyl-tRNA synthetase [EC:6.1.1.4] (K01869)
isoleucyl-tRNA synthetase [EC:6.1.1.5] (K01870)
alanyl-tRNA synthetase [EC:6.1.1.7] (K01872)
valyl-tRNA synthetase [EC:6.1.1.9] (K01873)
methionyl-tRNA synthetase [EC:6.1.1.10] (K01874)
seryl-tRNA synthetase [EC:6.1.1.11] (K01875)
aspartyl-tRNA synthetase [EC:6.1.1.12] (K01876)
glycyl-tRNA synthetase alpha chain [EC:6.1.1.14] (K01878)
glycyl-tRNA synthetase beta chain [EC:6.1.1.14] (K01879)
glycyl-tRNA synthetase [EC:6.1.1.14] (K01880)
prolyl-tRNA synthetase [EC:6.1.1.15] (K01881)
cysteinyl-tRNA synthetase [EC:6.1.1.16] (K01883)
cysteinyl-tRNA synthetase, unknown class [EC:6.1.1.16] (K01884)
glutamyl-tRNA synthetase [EC:6.1.1.17] (K01885)
glutaminyl-tRNA synthetase [EC:6.1.1.18] (K01886)
arginyl-tRNA synthetase [EC:6.1.1.19] (K01887)
phenylalanyl-tRNA synthetase alpha chain [EC:6.1.1.20] (K01889)
phenylalanyl-tRNA synthetase beta chain [EC:6.1.1.20] (K01890)
histidyl-tRNA synthetase [EC:6.1.1.21] (K01892)
asparaginyl-tRNA synthetase [EC:6.1.1.22] (K01893)
glutamyl-tRNA reductase [EC:1.2.1.70] (K02492)
lysyl-tRNA synthetase, class I [EC:6.1.1.6] (K04566)
lysyl-tRNA synthetase, class II [EC:6.1.1.6] (K04567)
GPI inositol-deacylase [EC:3.-.-.-] (K05294)
serine/alanine adding enzyme [EC:2.3.2.10] (K05363)
O-phosphoseryl-tRNA synthetase [EC:6.1.1.27] (K07587)
nondiscriminating glutamyl-tRNA synthetase [EC:6.1.1.24] (K09698)
serine carboxypeptidase-like 19 [EC:3.4.16.- 2.3.1.91] (K09756)
serine carboxypeptidase-like 8 [EC:3.4.16.- 2.3.1.92] (K09757)
nondiscriminating aspartyl-tRNA synthetase [EC:6.1.1.23] (K09759)
lipid A 3-O-deacylase [EC:3.1.1.-] (K09953)
pyrrolysyl-tRNA synthetase [EC:6.1.1.26] (K11627)
peptidoglycan pentaglycine glycine transferase (the first glycine) [EC:2.3.2.16] (K11693)
peptidoglycan pentaglycine glycine transferase (the second and third glycine) [EC:2.3.2.17] (K11694)
peptidoglycan pentaglycine glycine transferase (the fourth and fifth glycine) [EC:2.3.2.18] (K11695)
bile salt-stimulated lipase [EC:3.1.1.3 3.1.1.13] (K12298)
alanine adding enzyme [EC:2.3.2.-] (K12554)
deacetylvindoline O-acetyltransferase [EC:2.3.1.107] (K12698)
decarbamoylnovobiocin carbamoyltransferase [EC:2.1.3.12] (K12713)
clorobiocin/coumermycin A biosynthesis protein CloN6/CouN6 (K12722)
clorobiocin/coumermycin A biosynthesis protein CloN7/CouN7 (K12724)
taxadien-5alpha-ol O-acetyltransferase [EC:2.3.1.162] (K12923)
2alpha-hydroxytaxane 2-O-benzoyltransferase [EC:2.3.1.166] (K12925)
10-deacetylbaccatin III 10-O-acetyltransferase [EC:2.3.1.167] (K12926)
anthocyanidin 3-O-glucoside-3'',6''-O-dimalonyltransferase [EC:2.3.1.-] (K12932)
anthocyanin 5-O-glucoside-4'''-O-malonyltransferase [EC:2.3.1.214] (K12935)
lipid A 3-O-deacylase [EC:3.1.1.-] (K12976)
shikimate O-hydroxycinnamoyltransferase [EC:2.3.1.133] (K13065)
salutaridinol 7-O-acetyltransferase [EC:2.3.1.150] (K13393)
13-hydroxylupinine O-tigloyltransferase [EC:2.3.1.93] (K13610)
bifunctional glutamyl/prolyl-tRNA synthetase [EC:6.1.1.17 6.1.1.15] (K14163)
glycyl-tRNA synthetase [EC:6.1.1.14] (K14164)
TAG lipase / steryl ester hydrolase / phospholipase A2 / LPA acyltransferase [EC:3.1.1.3 3.1.1.13 3.1.1.4 2.3.1.51] (K14674)
beta-D-glucopyranosyl abscisate beta-glucosidase [EC:3.2.1.175] (K15748)
mycarose O-acyltransferase (K15999)
7-O-carbamoyltransferase [EC:2.1.3.-] (K16035)
3-O-acyltransferase (K16036)
caffeoylshikimate esterase [EC:3.1.1.-] (K18368)
fumigaclavine B O-acetyltransferase [EC:2.3.1.205] (K19184)
monacolin J acid methylbutanoate transferase [EC:2.3.1.238] (K20983)
acetylajmaline esterase [EC:3.1.1.80] (K21026)
arginyl-tRNA---protein transferase [EC:2.3.2.8] (K21419)
(13S,14R)-1,13-dihydroxy-N-methylcandine 13-O-acetyltransferase [EC:2.3.1.285] (K22095)
aspartyl-tRNA synthetase [EC:6.1.1.12] (K22503)
2-O-sulfo trehalose long-chain-acyltransferase [EC:2.3.1.288] (K22795)
mycolipenoyl-CoA---2-(long-chain-fatty acyl)-trehalose mycolipenoyltransferase / long-chain-acyl-CoA---trehalose acyltransferase [EC:2.3.1.278 2.3.1.279] (K23156)
O-acetyl-ADP-ribose deacetylase [EC:3.1.1.106] (K23518)
ergosteryl-3beta-O-L-aspartate synthase [EC:6.1.1.12 2.3.2.37] (K24278)
littorine synthase [EC:2.4.1.400] (K25583)
taxoid C-13 O-(3-amino-3-phenylpropanoyl)transferase [EC:2.3.1.320] (K27849)
cocaine synthase [EC:2.3.1.334] (K28301)
GDSL lipase (K29100)
